Organism: Homo sapiens

Complexes listed under this subunit:
- [this subunit], SND1 [PDB; PDB:5m9o]
- [this subunit], TDRD1 x2 [PDB; PDB:5m9n]

Subunit: E2F1